Pathway figure: Metabolism in skeletal myoblasts and myotubes
Paper: Stem cell metabolism in tissue development and aging. Ng Shyh-Chang, et al. Development. 2013 Jun 15;140(12):2535-2547. PMC3666381, F8

Caption: Metabolism in skeletal myoblasts and myotubes. (A) Myoblasts use GLUT1 and GLUT3 for glucose uptake. Glycolysis mediated by phosphoglycerate kinase 1 (PGK1) is necessary for myoblast self-renewal. The low activity pyruvate kinase isoform M2 (PKM2) then facilitates accumulation of glycolytic intermediates for anabolic metabolism in myoblasts. For example, the pentose phosphate pathway (PPP), which is mediated by hexose-6-phosphate dehydrogenase (H6PD), shunts glucose-6-phosphate (G6P) into ribose and NADPH synthesis. ATP citrate lyase (ACL), which generates acetyl-CoA (Ac-CoA) from citrate, is also necessary for myoblast self-renewal. (B) Upon cell fusion and differentiation into myotubes, glucose uptake and glycolysis are increased by GLUT4, which is sensitive to regulation by insulin-PI3K-Akt signaling. Mitochondrial oxidative phosphorylation (OxPhos) also increases, partly owing to the switch to the high activity pyruvate kinase isoform M1 (PKM1).
